Reaction: S-adenosyl-4-methylsulfanyl-2-oxobutanoate [side 1] = S-adenosyl-4-methylsulfanyl-2-oxobutanoate [side 2]
Mass and charge balanced. Transport between compartments.

The same reaction in each source database:
- ModelSEED: S-Adenosyl-4-methylthio-2-oxobutanoate [inside] = S-Adenosyl-4-methylthio-2-oxobutanoate [outside]

Names: S-Adenosyl-4-methylthio-2-oxobutanoate Transport; Amob Trns

Source identifiers: ModelSEED rxn39249
MetaNetX MNXR182849
